Relations of Homo sapiens RDH11 in HumanCyc, through Pathway Commons
These relations were computed from reaction records, so a cited paper may support only one of the underlying steps.

RDH11 catalyses a step that follows the step catalysed by ABCA4 [PMID 9490294, 9705317, 10075733, 11123914, 11245473, 12036956 and 4 more].
RDH11 catalyses a step that precedes the step catalysed by RBP4 [PMID 2444024, 12036956].